Organism: Drosophila melanogaster

Receptors in cell-cell communication lists:
- CCKLR-17D1: listed by FlyPhoneDB, FlyPhoneDB2; other; high rank; annotation

Ligand: Dsk
Protein name: Drosulfakinins